DNA fragmentation
Signalling relations curated in SPIKE. Organism: Homo sapiens.

- Upstream: DFFB activates (+) DNA fragmentation by transcription regulation [Liu 1997, PMID 9108473]
- Upstream: AIFM1 activates (+) DNA fragmentation [Susin 1999, PMID 9989411]
- Upstream: ENDOG activates (+) DNA fragmentation [Li 2001, PMID 11452314]
- Upstream: NME1 activates (+) DNA fragmentation [Ch?vez-Gal?n 2009, PMID 19254476]